Organism: Mycobacterium bovis (strain BCG / Pasteur 1173P2)

Sub-pathway: CO(2) and NH(3) from urea (urease route)
Step 1 of 1: Urease subunit gamma, gene ureA (BCG_1884), UniProt A1KJR0, EC 3.5.1.5
  urea + 2 H2O + H(+) = hydrogencarbonate + 2 NH4(+) [RHEA:20557]
  Location: Cytoplasm
  Evidence for the pathway: by sequence model
Step 1 of 1: Urease subunit beta, gene ureB (BCG_1885), UniProt A1KJR1, EC 3.5.1.5
  urea + 2 H2O + H(+) = hydrogencarbonate + 2 NH4(+) [RHEA:20557]
  Location: Cytoplasm
  Evidence for the pathway: by sequence model
Step 1 of 1: Urease subunit alpha, gene ureC (BCG_1886), UniProt A1KJR2, EC 3.5.1.5
  urea + 2 H2O + H(+) = hydrogencarbonate + 2 NH4(+) [RHEA:20557]
  Cofactors: Ni cation
  Location: Cytoplasm
  Evidence for the pathway: by sequence model

Pathway: urea degradation (nitrogen metabolism) in Mycobacterium bovis (strain BCG / Pasteur 1173P2).
